Electron transfer in Danio rerio (Zebrafish) (Brachydanio rerio)

Class: Energy metabolism

Member: N-fatty-acyl-amino acid synthase/hydrolase PM20D1.1, gene pm20d1.1, UniProt Q32LT9, EC 3.5.1.114, 3.5.1.14
  an N-acyl-L-amino acid + H2O <=> an L-alpha-amino acid + a carboxylate [RHEA:15565]
  an N-acyl-aromatic L-alpha-amino acid + H2O <=> an aromatic L-alpha-amino acid + a carboxylate [RHEA:54184]
  N-(5Z,8Z,11Z,14Z)-eicosatetraenoyl-glycine + H2O <=> (5Z,8Z,11Z,14Z)-eicosatetraenoate + glycine [RHEA:64108]
  N-hexadecanoyl-L-phenylalanine + H2O => hexadecanoate + L-phenylalanine [RHEA:64124]
  N-octadecanoyl-L-phenylalanine + H2O => octadecanoate + L-phenylalanine [RHEA:64128]
  N-(4Z,7Z,10Z,13Z,16Z,19Z-docosahexaenoyl)-L-phenylalanine + H2O => (4Z,7Z,10Z,13Z,16Z,19Z)-docosahexaenoate + L-phenylalanine [RHEA:64132]
  N-(9Z-octadecenoyl)-L-asparagine + H2O => L-asparagine + (9Z)-octadecenoate [RHEA:64136]
  N-(9Z-octadecenoyl)glycine + H2O => (9Z)-octadecenoate + glycine [RHEA:51316]
  N-(9Z-octadecenoyl)-L-lysine + H2O => L-lysine + (9Z)-octadecenoate [RHEA:64192]
  N-(9Z-octadecenoyl)-L-methionine + H2O => (9Z)-octadecenoate + L-methionine [RHEA:64144]
  N-(9Z-octadecenoyl)-L-serine + H2O => L-serine + (9Z)-octadecenoate [RHEA:51352]
  N-(9Z-octadecenoyl)-L-tryptophan + H2O => L-tryptophan + (9Z)-octadecenoate [RHEA:64176]
  N-(9Z-octadecenoyl)-L-tyrosine + H2O => L-tyrosine + (9Z)-octadecenoate [RHEA:64184]
  N-(9Z-octadecenoyl)-L-glutamine + H2O => L-glutamine + (9Z)-octadecenoate [RHEA:51356]
  N-(5Z,8Z,11Z,14Z-eicosatetraenoyl)-L-serine + H2O <=> (5Z,8Z,11Z,14Z)-eicosatetraenoate + L-serine [RHEA:64116]
  (5Z,8Z,11Z,14Z)-eicosatetraenoate + L-phenylalanine <=> N-(5Z,8Z,11Z,14Z-eicosatetraenoyl)-L-phenylalanine + H2O [RHEA:51312]
  N-(9Z-octadecenoyl)-L-leucine + H2O <=> L-leucine + (9Z)-octadecenoate [RHEA:51360]
  L-phenylalanine + (9Z)-octadecenoate <=> N-(9Z-octadecenoyl)-L-phenylalanine + H2O [RHEA:51300]
  Cofactors: Zn(2+)
  Regulation: Lipoproteins are powerful coactivators of PM20D1 activity in vitro and NAA biosynthesis in vivo.
  Location: Secreted
  Function: Secreted enzyme that regulates the endogenous N-fatty acyl amino acid (NAAs) tissue and circulating levels by functioning as a bidirectional NAA synthase/hydrolase. It condenses free fatty acids and free amino acids to generate NAAs and bidirectionally catalyzes the reverse hydrolysis reaction. Some of these NAAs stimulate oxidative metabolism via mitochondrial uncoupling, increasing energy expenditure in a UPC1-independent manner. Thereby, this secreted protein may indirectly regulate whole body energy expenditure. PM20D1 circulates in tight association with both low- and high-density (LDL and HDL,respectively) lipoprotein particles.
  Evidence for the pathway: by similarity
Member: N-fatty-acyl-amino acid synthase/hydrolase PM20D1.2, gene pm20d1.2, UniProt Q08BB2, EC 3.5.1.114, 3.5.1.14
  an N-acyl-L-amino acid + H2O <=> an L-alpha-amino acid + a carboxylate [RHEA:15565]
  an N-acyl-aromatic L-alpha-amino acid + H2O <=> an aromatic L-alpha-amino acid + a carboxylate [RHEA:54184]
  N-(5Z,8Z,11Z,14Z)-eicosatetraenoyl-glycine + H2O <=> (5Z,8Z,11Z,14Z)-eicosatetraenoate + glycine [RHEA:64108]
  N-hexadecanoyl-L-phenylalanine + H2O => hexadecanoate + L-phenylalanine [RHEA:64124]
  N-octadecanoyl-L-phenylalanine + H2O => octadecanoate + L-phenylalanine [RHEA:64128]
  N-(4Z,7Z,10Z,13Z,16Z,19Z-docosahexaenoyl)-L-phenylalanine + H2O => (4Z,7Z,10Z,13Z,16Z,19Z)-docosahexaenoate + L-phenylalanine [RHEA:64132]
  N-(9Z-octadecenoyl)-L-asparagine + H2O => L-asparagine + (9Z)-octadecenoate [RHEA:64136]
  N-(9Z-octadecenoyl)glycine + H2O => (9Z)-octadecenoate + glycine [RHEA:51316]
  N-(9Z-octadecenoyl)-L-lysine + H2O => L-lysine + (9Z)-octadecenoate [RHEA:64192]
  N-(9Z-octadecenoyl)-L-methionine + H2O => (9Z)-octadecenoate + L-methionine [RHEA:64144]
  N-(9Z-octadecenoyl)-L-serine + H2O => L-serine + (9Z)-octadecenoate [RHEA:51352]
  N-(9Z-octadecenoyl)-L-tryptophan + H2O => L-tryptophan + (9Z)-octadecenoate [RHEA:64176]
  N-(9Z-octadecenoyl)-L-tyrosine + H2O => L-tyrosine + (9Z)-octadecenoate [RHEA:64184]
  N-(9Z-octadecenoyl)-L-glutamine + H2O => L-glutamine + (9Z)-octadecenoate [RHEA:51356]
  N-(5Z,8Z,11Z,14Z-eicosatetraenoyl)-L-serine + H2O <=> (5Z,8Z,11Z,14Z)-eicosatetraenoate + L-serine [RHEA:64116]
  (5Z,8Z,11Z,14Z)-eicosatetraenoate + L-phenylalanine <=> N-(5Z,8Z,11Z,14Z-eicosatetraenoyl)-L-phenylalanine + H2O [RHEA:51312]
  N-(9Z-octadecenoyl)-L-leucine + H2O <=> L-leucine + (9Z)-octadecenoate [RHEA:51360]
  L-phenylalanine + (9Z)-octadecenoate <=> N-(9Z-octadecenoyl)-L-phenylalanine + H2O [RHEA:51300]
  Cofactors: Zn(2+)
  Regulation: Lipoproteins are powerful coactivators of PM20D1 activity in vitro and NAA biosynthesis in vivo.
  Location: Secreted
  Function: Secreted enzyme that regulates the endogenous N-fatty acyl amino acid (NAAs) tissue and circulating levels by functioning as a bidirectional NAA synthase/hydrolase. It condenses free fatty acids and free amino acids to generate NAAs and bidirectionally catalyzes the reverse hydrolysis reaction. Some of these NAAs stimulate oxidative metabolism via mitochondrial uncoupling, increasing energy expenditure in a UPC1-independent manner. Thereby, this secreted protein may indirectly regulate whole body energy expenditure. PM20D1 circulates in tight association with both low- and high-density (LDL and HDL,respectively) lipoprotein particles.
  Evidence for the pathway: by similarity
